# O-phosphonatoethanaminium(1-)
Type: small molecule
Organism: Homo sapiens
Identifier: CHEBI:58190

Curated causal relations that act on it:
1. CHKB (Choline/ethanolamine kinase) up-regulates the quantity of O-phosphonatoethanaminium(1-) (small molecule) by chemical modification.
  Evidence (PMID 29928787): In this study, we investigated the roles of ethanolamine kinases (Etnk-1 and 2) and choline kinases (Chk-α and β) in contributing to increased PE in human breast and pancreatic cancer cells.
2. ETNK1 (Ethanolamine kinase 1) up-regulates the quantity of O-phosphonatoethanaminium(1-) (small molecule) by chemical modification.
  Evidence (PMID 36583229): ETNK1 encodes ethanolamine kinase 1, which is involved in the de novo biosynthesis of phosphatidylethanolamine and is responsible for the phosphorylation of ethanolamine to phosphoethanolamine
3. ETNK2 (Ethanolamine kinase 2) up-regulates the quantity of O-phosphonatoethanaminium(1-) (small molecule) by chemical modification.
  Evidence (PMID 36866238): Ethanolamine kinase 2 (ETNK2) is a protein-coding gene. Spondylometaphyseal dysplasia with cone-rod dystrophy is one of the diseases linked to the ETNKT2 gene. Glycerophospholipid biosynthesis and nuclear receptor meta-pathways are two of the ETNK2-related pathways.
4. ethanolaminium(1+) (small molecule) up-regulates the quantity of O-phosphonatoethanaminium(1-) (small molecule) as its precursor.
  Evidence (PMID 29928787): In this study, we investigated the roles of ethanolamine kinases (Etnk-1 and 2) and choline kinases (Chk-α and β) in contributing to increased PE in human breast and pancreatic cancer cells.